Organism: Rattus norvegicus
Source: PhosphoSitePlus regulatory sites

Modified sites with a known effect (1):
- S1038 phosphorylation: AAVPGPLsRSTSVAS | function: intracellular localization | process: endocytosis, altered | PMID 17988630

Protein: tao2 (TAO kinase 2)
Protein type: Apoptosis; EC 2.7.11.1; KINASE; Kinase, protein; Membrane protein, integral; Membrane protein, multi-pass; Protein kinase, STE; Protein kinase, Ser/Thr (non-receptor)
UniProt: Q9JLS3-2
